Chorismate biosynthesis in Saccharomyces cerevisiae (strain YJM789) (Baker's yeast)

Class: Metabolic intermediate biosynthesis

Sub-pathway: chorismate from D-erythrose 4-phosphate and phosphoenolpyruvate
Step 2 of 7: Pentafunctional AROM polypeptide, gene ARO1, UniProt A6ZY89, EC 4.2.3.4, 2.5.1.19, 2.7.1.71, 4.2.1.10, 1.1.1.25
  7-phospho-2-dehydro-3-deoxy-D-arabino-heptonate = 3-dehydroquinate + phosphate [RHEA:21968]
  3-dehydroquinate = 3-dehydroshikimate + H2O [RHEA:21096]
  shikimate + NADP(+) = 3-dehydroshikimate + NADPH + H(+) [RHEA:17737]
  shikimate + ATP = 3-phosphoshikimate + ADP + H(+) [RHEA:13121]
  3-phosphoshikimate + phosphoenolpyruvate = 5-O-(1-carboxyvinyl)-3-phosphoshikimate + phosphate [RHEA:21256]
  Cofactors: Zn(2+)
  Location: Cytoplasm
  Evidence for the pathway: by sequence model
Step 3 of 7: Pentafunctional AROM polypeptide, gene ARO1, UniProt A6ZY89, EC 4.2.3.4, 2.5.1.19, 2.7.1.71, 4.2.1.10, 1.1.1.25
  7-phospho-2-dehydro-3-deoxy-D-arabino-heptonate = 3-dehydroquinate + phosphate [RHEA:21968]
  3-dehydroquinate = 3-dehydroshikimate + H2O [RHEA:21096]
  shikimate + NADP(+) = 3-dehydroshikimate + NADPH + H(+) [RHEA:17737]
  shikimate + ATP = 3-phosphoshikimate + ADP + H(+) [RHEA:13121]
  3-phosphoshikimate + phosphoenolpyruvate = 5-O-(1-carboxyvinyl)-3-phosphoshikimate + phosphate [RHEA:21256]
  Cofactors: Zn(2+)
  Location: Cytoplasm
  Function: The AROM polypeptide catalyzes 5 consecutive enzymatic reactions in prechorismate polyaromatic amino acid biosynthesis.
  Evidence for the pathway: by sequence model
Step 4 of 7: Pentafunctional AROM polypeptide, gene ARO1, UniProt A6ZY89, EC 4.2.3.4, 2.5.1.19, 2.7.1.71, 4.2.1.10, 1.1.1.25
  7-phospho-2-dehydro-3-deoxy-D-arabino-heptonate = 3-dehydroquinate + phosphate [RHEA:21968]
  3-dehydroquinate = 3-dehydroshikimate + H2O [RHEA:21096]
  shikimate + NADP(+) = 3-dehydroshikimate + NADPH + H(+) [RHEA:17737]
  shikimate + ATP = 3-phosphoshikimate + ADP + H(+) [RHEA:13121]
  3-phosphoshikimate + phosphoenolpyruvate = 5-O-(1-carboxyvinyl)-3-phosphoshikimate + phosphate [RHEA:21256]
  Cofactors: Zn(2+)
  Location: Cytoplasm
  Function: The AROM polypeptide catalyzes 5 consecutive enzymatic reactions in prechorismate polyaromatic amino acid biosynthesis.
  Evidence for the pathway: by sequence model
Step 5 of 7: Pentafunctional AROM polypeptide, gene ARO1, UniProt A6ZY89, EC 4.2.3.4, 2.5.1.19, 2.7.1.71, 4.2.1.10, 1.1.1.25
  7-phospho-2-dehydro-3-deoxy-D-arabino-heptonate = 3-dehydroquinate + phosphate [RHEA:21968]
  3-dehydroquinate = 3-dehydroshikimate + H2O [RHEA:21096]
  shikimate + NADP(+) = 3-dehydroshikimate + NADPH + H(+) [RHEA:17737]
  shikimate + ATP = 3-phosphoshikimate + ADP + H(+) [RHEA:13121]
  3-phosphoshikimate + phosphoenolpyruvate = 5-O-(1-carboxyvinyl)-3-phosphoshikimate + phosphate [RHEA:21256]
  Cofactors: Zn(2+)
  Location: Cytoplasm
  Function: The AROM polypeptide catalyzes 5 consecutive enzymatic reactions in prechorismate polyaromatic amino acid biosynthesis.
  Evidence for the pathway: by sequence model
Step 6 of 7: Pentafunctional AROM polypeptide, gene ARO1, UniProt A6ZY89, EC 4.2.3.4, 2.5.1.19, 2.7.1.71, 4.2.1.10, 1.1.1.25
  7-phospho-2-dehydro-3-deoxy-D-arabino-heptonate = 3-dehydroquinate + phosphate [RHEA:21968]
  3-dehydroquinate = 3-dehydroshikimate + H2O [RHEA:21096]
  shikimate + NADP(+) = 3-dehydroshikimate + NADPH + H(+) [RHEA:17737]
  shikimate + ATP = 3-phosphoshikimate + ADP + H(+) [RHEA:13121]
  3-phosphoshikimate + phosphoenolpyruvate = 5-O-(1-carboxyvinyl)-3-phosphoshikimate + phosphate [RHEA:21256]
  Cofactors: Zn(2+)
  Location: Cytoplasm
  Function: The AROM polypeptide catalyzes 5 consecutive enzymatic reactions in prechorismate polyaromatic amino acid biosynthesis.
  Evidence for the pathway: by sequence model
